CD38 modulates respiratory syncytial virus‐driven proinflammatory processes in human monocyte‐derived dendritic cells
CD38 modulates respiratory syncytial virus‐driven proinflammatory processes in human monocyte‐derived dendritic cells. Ilaria Schiavoni, et al. Immunology. 2018 May;154(1):122-131. PMC5904717, F6

Schematic representation of the proposed functional axis between the CD38/cyclic adenosine diphosphate ribose (cADPR) pathway, type‐I interferon (IFN) response and the oxidative burst induced by respiratory syncytial virus (RSV) in monocyte‐derived dendritic cells (MDDCs). ROS: reactive oxygen species.

Automatic matches of the figure's words to Homo sapiens gene names (unchecked): IFNA1, NFKB1, SOD2, SOD2-OT1, CD38, MKKS, MKS1
